Pathway figure: A, B: Proposed metabolic pathway and chemical structures of lycopene found in human plasma and tissues
Paper: Lycopene metabolism and its biological significance. Xiang-Dong Wang. Am J Clin Nutr. 2012 Nov;96(5):1214S-1222S. PMC3471203, F2

Caption: A, B: Proposed metabolic pathway and chemical structures of lycopene found in human plasma and tissues. Cleavage of cis-lycopene by BCO2 may occur at either the 9,10 or 9′,10′ double bond to produce apo-10′-lycopenal, which can be oxidized to apo-10′-lycopenoic acid or reduced to apo-10′-lycopenol. Adapted with permission from reference . BCO2, β-carotene 9′,10′-oxygenase.
